A pathway in Homo sapiens.

How the pathway is wired:
- (IL1A, IL1B) -> (IL1RAP, IL1R1)
- (IL1RAP, IL1R1) -> IL1RAP:IL1R1:IL1A:IL1B complex
- IL1RAP:IL1R1:IL1A:IL1B complex is linked to (IRAK2, IRAK3, TOLLIP, IRAK1 {P}, MYD88)
- (IRAK2, IRAK3, TOLLIP, IRAK1 {P}, MYD88) -> ECSIT
- ECSIT -> MAP3K1
- MAP3K1 -> CHUK
- CHUK -> (NFKB1, NFKBIA, IKBKB, RELA)
- (NFKB1, NFKBIA, IKBKB, RELA) -> IKBKB {P}
- (NFKB1, NFKBIA, IKBKB, RELA) -> (RELA, NFKB1, NFKBIA)
- MAP3K1 -> MAP2K3
- TRAF6 -> TAB1
- TAB1 -> MAP3K14
- MAP3K14 -> CHUK
- MAP3K7 -> (MAP2K3, MAP2K6)
- (MAP2K3, MAP2K6) -> MAPK8
- (MAP2K3, MAP2K6) -> MAPK14
- MAPK8 -> JUN
- JUN -> JUN {P} [nucleus]
- MAPK14 -> JUN
- DNA [nucleus] -> (IFNA1, IL6, TGFB2, TGFB3, TNF, IFNB1, TGFB1)

Members (33): IFNA1, IL6, IRAK2, IRAK3, NFKB1, NFKBIA, RELA, TGFB2, TGFB3, TNF, TOLLIP, MAP2K3, TRAF6, MAP3K1, IKBKB, IRAK1, MAPK8, IFNB1, MAP3K7, MAP3K14, MYD88, TGFB1, IL1RN, JUN, MAPK14, CHUK, ECSIT, MAP2K6, TAB1, IL1RAP, IL1R1, IL1A, IL1B

Pathway name: Signal transduction through IL1R
Homo sapiens pathway, WikiPathways WP4496
Classified as: immune response pathway; signaling pathway

Signal transduction through IL1R.
Pathway based on Biocarta pathway (M12095).
https://cgap.nci.nih.gov/Pathways/BioCarta/h_il1rPathway

IL-1 signals primarily through the IL-1 receptor type 1 (IL-1R1). Through expression of cytokines such as TNF, TGF-beta and interferons, IL-1 holds a range of inflammatory activities that include induction of fever, expression of vascular adhesion molecules and roles in arthritis and septic shock. IL-1 binds to the respective IL-1 receptor however, it requires the IL-1 receptor accessory protein (IL-1RAP) to transduce a signal. Two kinases (IRAK-1 and IRAK-2) get activated through IL-1 binding to its receptor. Via these kinases a cascade gets activated which includes TRAF6, NF-kB activation and c-JUN activation. The IL-1 signaling cascade represents a highly conserved response to pathogens.

References:
- O'Neill LA et al. (1998) Signal transduction pathways activated by the IL-1 receptor family: ancient signaling machinery in mammals, insects, and plants. J Leukoc Biol. PMID 9620655
- Cargnello M et al. (2011) Activation and function of the MAPKs and their substrates, the MAPK-activated protein kinases. Microbiol Mol Biol Rev. PMID 21372320